Category: Growth Factor
Organism: Homo sapiens
Source: Wang, function

Members (28):
- CCN3, CSF2, CSF3, DFFA, EGF, EPO, F13B, F3, FGF2, FSHB, GH1, HBEGF, HGF, IGF1, IL11, IL1A, IL1B, IL2, IL3, IL4, IL6, JAG2, NGF, NTF4, TGFB1, TGFB2, TGFB3, TNFAIP3